Curated chemical-gene interactions, Comparative Toxicogenomics Database
Organism: Anopheles gambiae

Interactions in context:
- the compound binds to and results in decreased activity of ACE1 protein (PMID 19607916)

Compound: malaoxon (MeSH C100082)
